Organism: Psychrobacter arcticus (strain DSM 17307 / VKM B-2377 / 273-4)

Member: Glycerol-3-phosphate dehydrogenase [NAD(P)+], gene gpsA (Psyc_1286), UniProt Q4FS72, EC 1.1.1.94
  dihydroxyacetone phosphate + NADH + H(+) => sn-glycerol 3-phosphate + NAD(+) [RHEA:11092]
  dihydroxyacetone phosphate + NADPH + H(+) => sn-glycerol 3-phosphate + NADP(+) [RHEA:11096]
  Location: Cytoplasm
  Evidence for the pathway: by sequence model

Pathway: glycerophospholipid metabolism (membrane lipid metabolism) in Psychrobacter arcticus (strain DSM 17307 / VKM B-2377 / 273-4).
